Target: TRIM67
Organism: Homo sapiens
Identifier: Q6ZTA4
Protein name: Tripartite motif-containing protein 67

Regulation collected from pathway and interaction resources:
- BIRC6+RPS27A complex activates TRIM67 [SIGNOR; PMID 34199813]
- BIRC6+UBA52 complex activates TRIM67 [SIGNOR; PMID 34199813]
- BIRC6+UBB complex activates TRIM67 [SIGNOR; PMID 34199813]
- BIRC6+UBC complex activates TRIM67 [SIGNOR; PMID 34199813]
- RPS27A+UBE2A complex activates TRIM67 [SIGNOR; PMID 34199813]
- RPS27A+UBE2B complex activates TRIM67 [SIGNOR; PMID 34199813]
- RPS27A+UBE2C complex activates TRIM67 [SIGNOR; PMID 34199813]
- RPS27A+UBE2D1 complex activates TRIM67 [SIGNOR; PMID 34199813]
- RPS27A+UBE2D2 complex activates TRIM67 [SIGNOR; PMID 34199813]
- RPS27A+UBE2D3 complex activates TRIM67 [SIGNOR; PMID 34199813]
- RPS27A+UBE2D4 complex activates TRIM67 [SIGNOR; PMID 34199813]
- RPS27A+UBE2E1 complex activates TRIM67 [SIGNOR; PMID 34199813]
- RPS27A+UBE2E2 complex activates TRIM67 [SIGNOR; PMID 34199813]
- RPS27A+UBE2E3 complex activates TRIM67 [SIGNOR; PMID 34199813]
- RPS27A+UBE2G1 complex activates TRIM67 [SIGNOR; PMID 34199813]
- RPS27A+UBE2G2 complex activates TRIM67 [SIGNOR; PMID 34199813]
- RPS27A+UBE2H complex activates TRIM67 [SIGNOR; PMID 34199813]
- RPS27A+UBE2I complex activates TRIM67 [SIGNOR; PMID 34199813]
- RPS27A+UBE2J1 complex activates TRIM67 [SIGNOR; PMID 34199813]
- RPS27A+UBE2J2 complex activates TRIM67 [SIGNOR; PMID 34199813]
- RPS27A+UBE2K complex activates TRIM67 [SIGNOR; PMID 34199813]
- RPS27A+UBE2L3 complex activates TRIM67 [SIGNOR; PMID 34199813]
- RPS27A+UBE2L5 complex activates TRIM67 [SIGNOR; PMID 34199813]
- RPS27A+UBE2L6 complex activates TRIM67 [SIGNOR; PMID 34199813]
- RPS27A+UBE2M complex activates TRIM67 [SIGNOR; PMID 34199813]
- RPS27A+UBE2N complex activates TRIM67 [SIGNOR; PMID 34199813]
- RPS27A+UBE2NL complex activates TRIM67 [SIGNOR; PMID 34199813]
- RPS27A+UBE2Q1 complex activates TRIM67 [SIGNOR; PMID 34199813]
- RPS27A+UBE2Q2 complex activates TRIM67 [SIGNOR; PMID 34199813]
- RPS27A+UBE2R2 complex activates TRIM67 [SIGNOR; PMID 34199813]
- RPS27A+UBE2S complex activates TRIM67 [SIGNOR; PMID 34199813]
- RPS27A+UBE2T complex activates TRIM67 [SIGNOR; PMID 34199813]
- RPS27A+UBE2U complex activates TRIM67 [SIGNOR; PMID 34199813]
- RPS27A+UBE2V1 complex activates TRIM67 [SIGNOR; PMID 34199813]
- RPS27A+UBE2V2 complex activates TRIM67 [SIGNOR; PMID 34199813]
- RPS27A+UBE2W complex activates TRIM67 [SIGNOR; PMID 34199813]
- RPS27A+UBE2Z complex activates TRIM67 [SIGNOR; PMID 34199813]
- UBA52+UBE2A complex activates TRIM67 [SIGNOR; PMID 34199813]
- UBA52+UBE2B complex activates TRIM67 [SIGNOR; PMID 34199813]
- UBA52+UBE2C complex activates TRIM67 [SIGNOR; PMID 34199813]
- UBA52+UBE2D1 complex activates TRIM67 [SIGNOR; PMID 34199813]
- UBA52+UBE2D2 complex activates TRIM67 [SIGNOR; PMID 34199813]
- UBA52+UBE2D3 complex activates TRIM67 [SIGNOR; PMID 34199813]
- UBA52+UBE2D4 complex activates TRIM67 [SIGNOR; PMID 34199813]
- UBA52+UBE2E1 complex activates TRIM67 [SIGNOR; PMID 34199813]
- UBA52+UBE2E2 complex activates TRIM67 [SIGNOR; PMID 34199813]
- UBA52+UBE2E3 complex activates TRIM67 [SIGNOR; PMID 34199813]
- UBA52+UBE2G1 complex activates TRIM67 [SIGNOR; PMID 34199813]
- UBA52+UBE2G2 complex activates TRIM67 [SIGNOR; PMID 34199813]
- UBA52+UBE2H complex activates TRIM67 [SIGNOR; PMID 34199813]
- UBA52+UBE2I complex activates TRIM67 [SIGNOR; PMID 34199813]
- UBA52+UBE2J1 complex activates TRIM67 [SIGNOR; PMID 34199813]
- UBA52+UBE2J2 complex activates TRIM67 [SIGNOR; PMID 34199813]
- UBA52+UBE2K complex activates TRIM67 [SIGNOR; PMID 34199813]
- UBA52+UBE2L3 complex activates TRIM67 [SIGNOR; PMID 34199813]
- UBA52+UBE2L5 complex activates TRIM67 [SIGNOR; PMID 34199813]
- UBA52+UBE2L6 complex activates TRIM67 [SIGNOR; PMID 34199813]
- UBA52+UBE2M complex activates TRIM67 [SIGNOR; PMID 34199813]
- UBA52+UBE2N complex activates TRIM67 [SIGNOR; PMID 34199813]
- UBA52+UBE2NL complex activates TRIM67 [SIGNOR; PMID 34199813]
- UBA52+UBE2Q1 complex activates TRIM67 [SIGNOR; PMID 34199813]
- UBA52+UBE2Q2 complex activates TRIM67 [SIGNOR; PMID 34199813]
- UBA52+UBE2R2 complex activates TRIM67 [SIGNOR; PMID 34199813]
- UBA52+UBE2S complex activates TRIM67 [SIGNOR; PMID 34199813]
- UBA52+UBE2T complex activates TRIM67 [SIGNOR; PMID 34199813]
- UBA52+UBE2U complex activates TRIM67 [SIGNOR; PMID 34199813]
- UBA52+UBE2V1 complex activates TRIM67 [SIGNOR; PMID 34199813]
- UBA52+UBE2V2 complex activates TRIM67 [SIGNOR; PMID 34199813]
- UBA52+UBE2W complex activates TRIM67 [SIGNOR; PMID 34199813]
- UBA52+UBE2Z complex activates TRIM67 [SIGNOR; PMID 34199813]
- UBB+UBE2A complex activates TRIM67 [SIGNOR; PMID 34199813]
- UBB+UBE2B complex activates TRIM67 [SIGNOR; PMID 34199813]
- UBB+UBE2C complex activates TRIM67 [SIGNOR; PMID 34199813]
- UBB+UBE2D1 complex activates TRIM67 [SIGNOR; PMID 34199813]
- UBB+UBE2D2 complex activates TRIM67 [SIGNOR; PMID 34199813]
- UBB+UBE2D3 complex activates TRIM67 [SIGNOR; PMID 34199813]
- UBB+UBE2D4 complex activates TRIM67 [SIGNOR; PMID 34199813]
- UBB+UBE2E1 complex activates TRIM67 [SIGNOR; PMID 34199813]
- UBB+UBE2E2 complex activates TRIM67 [SIGNOR; PMID 34199813]
- UBB+UBE2E3 complex activates TRIM67 [SIGNOR; PMID 34199813]
- UBB+UBE2G1 complex activates TRIM67 [SIGNOR; PMID 34199813]
- UBB+UBE2G2 complex activates TRIM67 [SIGNOR; PMID 34199813]
- UBB+UBE2H complex activates TRIM67 [SIGNOR; PMID 34199813]
- UBB+UBE2I complex activates TRIM67 [SIGNOR; PMID 34199813]
- UBB+UBE2J1 complex activates TRIM67 [SIGNOR; PMID 34199813]
- UBB+UBE2J2 complex activates TRIM67 [SIGNOR; PMID 34199813]
- UBB+UBE2K complex activates TRIM67 [SIGNOR; PMID 34199813]
- UBB+UBE2L3 complex activates TRIM67 [SIGNOR; PMID 34199813]
- UBB+UBE2L5 complex activates TRIM67 [SIGNOR; PMID 34199813]
- UBB+UBE2L6 complex activates TRIM67 [SIGNOR; PMID 34199813]
- UBB+UBE2M complex activates TRIM67 [SIGNOR; PMID 34199813]
- UBB+UBE2N complex activates TRIM67 [SIGNOR; PMID 34199813]
- UBB+UBE2NL complex activates TRIM67 [SIGNOR; PMID 34199813]
- UBB+UBE2Q1 complex activates TRIM67 [SIGNOR; PMID 34199813]
- UBB+UBE2Q2 complex activates TRIM67 [SIGNOR; PMID 34199813]
- UBB+UBE2R2 complex activates TRIM67 [SIGNOR; PMID 34199813]
- UBB+UBE2S complex activates TRIM67 [SIGNOR; PMID 34199813]
- UBB+UBE2T complex activates TRIM67 [SIGNOR; PMID 34199813]
- UBB+UBE2U complex activates TRIM67 [SIGNOR; PMID 34199813]
- UBB+UBE2V1 complex activates TRIM67 [SIGNOR; PMID 34199813]
- UBB+UBE2V2 complex activates TRIM67 [SIGNOR; PMID 34199813]
- UBB+UBE2W complex activates TRIM67 [SIGNOR; PMID 34199813]
- UBB+UBE2Z complex activates TRIM67 [SIGNOR; PMID 34199813]
- UBC+UBE2A complex activates TRIM67 [SIGNOR; PMID 34199813]
- UBC+UBE2B complex activates TRIM67 [SIGNOR; PMID 34199813]
- UBC+UBE2C complex activates TRIM67 [SIGNOR; PMID 34199813]
- UBC+UBE2D1 complex activates TRIM67 [SIGNOR; PMID 34199813]
- UBC+UBE2D2 complex activates TRIM67 [SIGNOR; PMID 34199813]
- UBC+UBE2D3 complex activates TRIM67 [SIGNOR; PMID 34199813]
- UBC+UBE2D4 complex activates TRIM67 [SIGNOR; PMID 34199813]
- UBC+UBE2E1 complex activates TRIM67 [SIGNOR; PMID 34199813]
- UBC+UBE2E2 complex activates TRIM67 [SIGNOR; PMID 34199813]
- UBC+UBE2E3 complex activates TRIM67 [SIGNOR; PMID 34199813]
- UBC+UBE2G1 complex activates TRIM67 [SIGNOR; PMID 34199813]
- UBC+UBE2G2 complex activates TRIM67 [SIGNOR; PMID 34199813]
- UBC+UBE2H complex activates TRIM67 [SIGNOR; PMID 34199813]
- UBC+UBE2I complex activates TRIM67 [SIGNOR; PMID 34199813]
- UBC+UBE2J1 complex activates TRIM67 [SIGNOR; PMID 34199813]
- UBC+UBE2J2 complex activates TRIM67 [SIGNOR; PMID 34199813]
- UBC+UBE2K complex activates TRIM67 [SIGNOR; PMID 34199813]
- UBC+UBE2L3 complex activates TRIM67 [SIGNOR; PMID 34199813]
- UBC+UBE2L5 complex activates TRIM67 [SIGNOR; PMID 34199813]
- UBC+UBE2L6 complex activates TRIM67 [SIGNOR; PMID 34199813]
- UBC+UBE2M complex activates TRIM67 [SIGNOR; PMID 34199813]
- UBC+UBE2N complex activates TRIM67 [SIGNOR; PMID 34199813]
- UBC+UBE2NL complex activates TRIM67 [SIGNOR; PMID 34199813]
- UBC+UBE2Q1 complex activates TRIM67 [SIGNOR; PMID 34199813]
- UBC+UBE2Q2 complex activates TRIM67 [SIGNOR; PMID 34199813]
- UBC+UBE2R2 complex activates TRIM67 [SIGNOR; PMID 34199813]
- UBC+UBE2S complex activates TRIM67 [SIGNOR; PMID 34199813]
- UBC+UBE2T complex activates TRIM67 [SIGNOR; PMID 34199813]
- UBC+UBE2U complex activates TRIM67 [SIGNOR; PMID 34199813]
- UBC+UBE2V1 complex activates TRIM67 [SIGNOR; PMID 34199813]
- UBC+UBE2V2 complex activates TRIM67 [SIGNOR; PMID 34199813]
- UBC+UBE2W complex activates TRIM67 [SIGNOR; PMID 34199813]
- UBC+UBE2Z complex activates TRIM67 [SIGNOR; PMID 34199813]

Intercellular roles and location: intracellular